One subsystem of iMM904, a genome-scale metabolic model of Saccharomyces cerevisiae S288C: 63 reactions and 22 genes.

1. Acetyl-CoA carboxylase, EC 6.4.1.2
   Acetyl-CoA + ATP + Bicarbonate <-> ADP + H+ + Malonyl CoA + Phosphate  (cytosol)
   Genes: ACC1

2. Fatty acid synthase  n C180, EC 2.3.1.85
   3 H+ + Hexadecanoate (n-C16:0) + Malonyl CoA + 2 NADPH -> CO2 + CoA + H2O + 2 NADP+ + Octadecanoate (n-C18:0)  (cytosol)
   Genes: ACB1 and ACC1 and (FAS1 and FAS2)

3. Fatty acid  CoA ligase  octadecanoate, EC 6.2.1.3
   ATP + CoA + Octadecanoate (n-C18:0) <-> AMP + Diphosphate + Stearoyl-CoA (n-C18:0CoA)  (cytosol)
   Genes: FAA1 or FAA3 or FAA4

4. Stearoyl CoA desaturase  n C180CoA   n C181CoA, EC 1.14.19.1
   H+ + NADPH + O2 + Stearoyl-CoA (n-C18:0CoA) -> 2 H2O + NADP+ + Octadecenoyl-CoA (n-C18:1CoA)  (cytosol)
   Genes: OLE1

5. Oleoyl CoA desaturase  n C181CoA   n C182CoA
   H+ + NADPH + O2 + Octadecenoyl-CoA (n-C18:1CoA) -> 2 H2O + NADP+ + Octadecynoyl CoA n C182CoA  (cytosol)

6. Fatty acid  CoA ligase  octadecynoate
   ATP + CoA + Octadecadienoate n C182 <-> AMP + Octadecynoyl CoA n C182CoA + Diphosphate  (cytosol)
   Genes: FAA1 or FAA4 or FAA3

7. Fatty acid  CoA ligase  octadecenoate
   ATP + CoA + Octadecenoate (n-C18:1) <-> AMP + Octadecenoyl-CoA (n-C18:1CoA) + Diphosphate  (cytosol)
   Genes: FAA1 or FAA3 or FAA4

8. Fatty acyl ACP hydrolase, EC 3.1.2.14
   H2O + Octadecanoyl-ACP (n-C18:0ACP) <-> Acyl carrier protein + H+ + Octadecanoate (n-C18:0)  (cytosol)
   Genes: FAS1 and FAS2

9. Acetyl-CoA ACP transacylase, EC 2.3.1.180, 2.3.1.85, 2.3.1.86, 2.3.1.179, 2.3.1.-, 2.3.1.38, 2.3.1.41
   Acyl carrier protein + Acetyl-CoA <-> Acetyl-ACP + CoA  (cytosol)
   Genes: FAS1 and FAS2

10. Fatty-acyl-ACP hydrolase, EC 3.1.2.21
   Dodecanoyl-ACP (n-C12:0ACP) + H2O <-> Acyl carrier protein + Dodecanoate (n-C12:0) + H+  (cytosol)
   Genes: FAS1 and FAS2

11. Fatty-acyl-ACP hydrolase, EC 3.1.2.14
   H2O + Myristoyl-ACP (n-C14:0ACP) <-> Acyl carrier protein + H+ + Tetradecanoate (n-C14:0)  (cytosol)
   Genes: FAS1 and FAS2

12. Fatty-acyl-ACP hydrolase, EC 3.1.2.14
   H2O + Cis-tetradec-7-enoyl-[acyl-carrier protein] (n-C14:1) <-> Acyl carrier protein + H+ + Tetradecenoate (n-C14:1)  (cytosol)
   Genes: FAS1 and FAS2

13. Fatty-acyl-ACP hydrolase, EC 3.1.2.14
   H2O + Palmitoyl-ACP (n-C16:0ACP) <-> Acyl carrier protein + H+ + Hexadecanoate (n-C16:0)  (cytosol)
   Genes: FAS1 and FAS2

14. Fatty-acyl-ACP hydrolase, EC 3.1.2.14
   H2O + Cis-hexadec-9-enoyl-[acyl-carrier protein] (n-C16:1) <-> Acyl carrier protein + H+ + Hexadecenoate (n-C16:1)  (cytosol)
   Genes: FAS1 and FAS2

15. Fatty acyl ACP hydrolase, EC 3.1.2.14
   H2O + Cis-octadec-11-enoyl-[acyl-carrier protein] (n-C18:1) <-> Acyl carrier protein + H+ + Octadecenoate (n-C18:1)  (cytosol)
   Genes: FAS1 and FAS2

16. Fatty acyl ACP hydrolase
   H2O + Octadecynoyl ACP n C182ACP <-> Acyl carrier protein + H+ + Octadecadienoate n C182  (cytosol)
   Genes: FAS1 and FAS2

17. Malonyl-CoA-ACP transacylase, EC 2.3.1.85, 2.3.1.86, 2.3.1.0, 2.3.1.39, 2.3.1.-
   Acyl carrier protein + Malonyl CoA <-> CoA + Malonyl-[acyl-carrier protein]  (cytosol)
   Genes: FAS1 and FAS2

18. Fatty acid  CoA ligase  hexadecenoate
   ATP + CoA + Hexadecenoate (n-C16:1) <-> AMP + Hexadecenoyl-CoA (n-C16:1CoA) + Diphosphate  (cytosol)
   Genes: FAA1 or FAA3 or FAA4

19. Fatty acid  CoA ligase  hexadecanoate, EC 6.2.1.3
   ATP + CoA + Hexadecanoate (n-C16:0) <-> AMP + Palmitoyl-CoA (n-C16:0CoA) + Diphosphate  (cytosol)
   Genes: FAA1 or FAA3 or FAA4

20. Palmitoyl CoA desaturase  n C160CoA   n C161CoA, EC 1.14.19.1
   H+ + NADPH + O2 + Palmitoyl-CoA (n-C16:0CoA) -> 2 H2O + Hexadecenoyl-CoA (n-C16:1CoA) + NADP+  (cytosol)
   Genes: OLE1

21. Fatty acyl CoA synthase  n C180CoA, EC 2.3.1.86
   3 H+ + Malonyl CoA + 2 NADPH + Palmitoyl-CoA (n-C16:0CoA) -> CO2 + CoA + H2O + 2 NADP+ + Stearoyl-CoA (n-C18:0CoA)  (cytosol)
   Genes: ACB1 and ACC1 and (FAS1 and FAS2)

22. Fatty acid synthase  n C181
   4 H+ + Hexadecanoate (n-C16:0) + Malonyl CoA + 3 NADPH + O2 -> CO2 + CoA + 3 H2O + 3 NADP+ + Octadecenoate (n-C18:1)  (cytosol)
   Genes: ELO1

23. Fatty acid  CoA ligase  tetradecenoate, EC 6.2.1.3
   ATP + CoA + Tetradecenoate (n-C14:1) <-> AMP + Diphosphate + Tetradecenoyl-CoA (n-C14:1CoA)  (cytosol)
   Genes: FAA1 or FAA3 or FAA4

24. Fatty acid  CoA ligase  tetradecanoate
   ATP + CoA + Tetradecanoate (n-C14:0) <-> AMP + Diphosphate + Tetradecanoyl-CoA (n-C14:0CoA)  (cytosol)
   Genes: FAA1 or FAA3 or FAA4

25. Myristicoyl CoA desaturase  n C140CoA   n C141CoA, EC 1.14.19.1
   H+ + NADPH + O2 + Tetradecanoyl-CoA (n-C14:0CoA) -> 2 H2O + NADP+ + Tetradecenoyl-CoA (n-C14:1CoA)  (cytosol)

26. Fatty acyl CoA synthase  n C160CoA, EC 2.3.1.86
   3 H+ + Malonyl CoA + 2 NADPH + Tetradecanoyl-CoA (n-C14:0CoA) -> CO2 + CoA + H2O + 2 NADP+ + Palmitoyl-CoA (n-C16:0CoA)  (cytosol)
   Genes: ACB1 and ACC1 and (FAS1 and FAS2)

27. Fatty acid synthase  n C160, EC 2.3.1.85
   3 H+ + Malonyl CoA + 2 NADPH + Tetradecanoate (n-C14:0) -> CO2 + CoA + H2O + Hexadecanoate (n-C16:0) + 2 NADP+  (cytosol)
   Genes: ACB1 and ACC1 and (FAS1 and FAS2)

28. Fatty acid synthase  n C161
   4 H+ + Malonyl CoA + 3 NADPH + O2 + Tetradecanoate (n-C14:0) -> CO2 + CoA + 3 H2O + Hexadecenoate (n-C16:1) + 3 NADP+  (cytosol)
   Genes: ELO1

29. Fatty acid synthase  n C140, EC 2.3.1.85
   Dodecanoate (n-C12:0) + 3 H+ + Malonyl CoA + 2 NADPH -> CO2 + CoA + H2O + 2 NADP+ + Tetradecanoate (n-C14:0)  (cytosol)
   Genes: ACB1 and ACC1 and (FAS1 and FAS2)

30. Fatty acid synthase  n C141
   Dodecanoate (n-C12:0) + 4 H+ + Malonyl CoA + 3 NADPH + O2 -> CO2 + CoA + 3 H2O + 3 NADP+ + Tetradecenoate (n-C14:1)  (cytosol)
   Genes: ELO1

31. Fatty acid synthase  n C240   lumped reaction
   9 H+ + 3 Malonyl CoA + 6 NADPH + Octadecanoate (n-C18:0) -> 3 CO2 + 3 CoA + 3 H2O + 6 NADP+ + Tetracosanoate n C240  (cytosol)
   Genes: ELO2 and ELO3 and TSC13

32. Fatty acid synthase  n C260
   3 H+ + Malonyl CoA + 2 NADPH + Tetracosanoate n C240 -> CO2 + CoA + H2O + Hexacosanoate n C260 + 2 NADP+  (cytosol)
   Genes: ELO2 and ELO3 and TSC13

33. Fatty acid synthase  n C100, EC 2.3.1.85
   3 H+ + Malonyl CoA + 2 NADPH + Octanoate (n-C8:0) -> CO2 + CoA + Decanoate (n-C10:0) + H2O + 2 NADP+  (cytosol)
   Genes: ACB1 and ACC1 and (FAS1 and FAS2)

34. Fatty acid synthase  n C120, EC 2.3.1.85
   Decanoate (n-C10:0) + 3 H+ + Malonyl CoA + 2 NADPH -> CO2 + CoA + Dodecanoate (n-C12:0) + H2O + 2 NADP+  (cytosol)
   Genes: ACB1 and ACC1 and (FAS1 and FAS2)

35. Fatty acyl CoA synthase  n C100CoA, EC 2.3.1.86
   3 H+ + Malonyl CoA + 2 NADPH + Octanoyl-CoA (n-C8:0CoA) -> CO2 + CoA + Decanoyl-CoA (n-C10:0CoA) + H2O + 2 NADP+  (cytosol)
   Genes: ACB1 and ACC1 and (FAS1 and FAS2)

36. Fatty acyl CoA synthase  n C120CoA, EC 2.3.1.86
   Decanoyl-CoA (n-C10:0CoA) + 3 H+ + Malonyl CoA + 2 NADPH -> CO2 + CoA + Dodecanoyl-CoA (n-C12:0CoA) + H2O + 2 NADP+  (cytosol)
   Genes: ACB1 and ACC1 and (FAS1 and FAS2)

37. Fatty acyl CoA synthase  n C140CoA, EC 2.3.1.86
   Dodecanoyl-CoA (n-C12:0CoA) + 3 H+ + Malonyl CoA + 2 NADPH -> CO2 + CoA + H2O + 2 NADP+ + Tetradecanoyl-CoA (n-C14:0CoA)  (cytosol)
   Genes: ACB1 and ACC1 and (FAS1 and FAS2)

38. Fatty acyl CoA synthase  n C80CoA   lumped reaction, EC 2.3.1.86
   Acetyl-CoA + 9 H+ + 3 Malonyl CoA + 6 NADPH -> 3 CO2 + 3 CoA + 3 H2O + 6 NADP+ + Octanoyl-CoA (n-C8:0CoA)  (cytosol)
   Genes: ACB1 and ACC1 and (FAS1 and FAS2)

39. Fatty acid synthase  n C80   lumped reaction, EC 2.3.1.85
   Acetyl-CoA + 8 H+ + 3 Malonyl CoA + 6 NADPH -> 3 CO2 + 4 CoA + 2 H2O + 6 NADP+ + Octanoate (n-C8:0)  (cytosol)
   Genes: ACB1 and ACC1 and (FAS1 and FAS2)

40. Acetyl Coa carboxylase  mitochondrial, EC 6.4.1.2
   Acetyl-CoA + ATP + Bicarbonate <-> ADP + H+ + Malonyl CoA + Phosphate  (mitochondria)
   Genes: HFA1

41. Malonyl CoA ACP transacylase  mitochondrial, EC 2.3.1.85, 2.3.1.86, 2.3.1.0, 2.3.1.39, 2.3.1.-
   Acyl carrier protein + Malonyl CoA <-> CoA + Malonyl-[acyl-carrier protein]  (mitochondria)
   Genes: ACP1 and CEM1 and HTD2 and MCT1 and ETR1 and OAR1

42. Fatty acyl ACP synthase  n C161ACP   mitochondrial
   4 H+ + Malonyl-[acyl-carrier protein] + Myristoyl-ACP (n-C14:0ACP) + 3 NADPH + O2 -> Acyl carrier protein + CO2 + 3 H2O + Cis-hexadec-9-enoyl-[acyl-carrier protein] (n-C16:1) + 3 NADP+  (mitochondria)
   Genes: ACP1 and CEM1 and HTD2 and MCT1 and ETR1 and OAR1

43. Acetyl CoA ACP transacylase, EC 2.3.1.180, 2.3.1.85, 2.3.1.86, 2.3.1.179, 2.3.1.-, 2.3.1.38, 2.3.1.41
   Acyl carrier protein + Acetyl-CoA <-> Acetyl-ACP + CoA  (mitochondria)
   Genes: ACP1 and CEM1 and HTD2 and MCT1 and ETR1 and OAR1

44. Fatty acyl ACP synthase  n C80ACP   mitochondrial  lumped reaction
   Acetyl-ACP + 9 H+ + 3 Malonyl-[acyl-carrier protein] + 6 NADPH -> 3 Acyl carrier protein + 3 CO2 + 3 H2O + 6 NADP+ + Octanoyl-ACP (n-C8:0ACP)  (mitochondria)
   Genes: ACP1 and CEM1 and HTD2 and MCT1 and ETR1 and OAR1

45. Fatty acyl ACP synthase  n C100ACP   mitochondrial
   3 H+ + Malonyl-[acyl-carrier protein] + 2 NADPH + Octanoyl-ACP (n-C8:0ACP) -> Acyl carrier protein + CO2 + Decanoyl-ACP (n-C10:0ACP) + H2O + 2 NADP+  (mitochondria)
   Genes: ACP1 and CEM1 and HTD2 and MCT1 and ETR1 and OAR1

46. Fatty acyl ACP synthase  n C120ACP   mitochondrial
   Decanoyl-ACP (n-C10:0ACP) + 3 H+ + Malonyl-[acyl-carrier protein] + 2 NADPH -> Acyl carrier protein + CO2 + Dodecanoyl-ACP (n-C12:0ACP) + H2O + 2 NADP+  (mitochondria)
   Genes: ACP1 and CEM1 and HTD2 and MCT1 and ETR1 and OAR1

47. Fatty acyl ACP synthase  n C140ACP   mitochondrial
   Dodecanoyl-ACP (n-C12:0ACP) + 3 H+ + Malonyl-[acyl-carrier protein] + 2 NADPH -> Acyl carrier protein + CO2 + H2O + Myristoyl-ACP (n-C14:0ACP) + 2 NADP+  (mitochondria)
   Genes: ACP1 and CEM1 and HTD2 and MCT1 and ETR1 and OAR1

48. Fatty acyl ACP synthase  n C160ACP   mitochondrial
   3 H+ + Malonyl-[acyl-carrier protein] + Myristoyl-ACP (n-C14:0ACP) + 2 NADPH -> Acyl carrier protein + CO2 + H2O + 2 NADP+ + Palmitoyl-ACP (n-C16:0ACP)  (mitochondria)
   Genes: ACP1 and CEM1 and HTD2 and MCT1 and ETR1 and OAR1

49. Fatty acyl ACP synthase  n C180ACP   mitochondrial
   3 H+ + Malonyl-[acyl-carrier protein] + 2 NADPH + Palmitoyl-ACP (n-C16:0ACP) -> Acyl carrier protein + CO2 + H2O + 2 NADP+ + Octadecanoyl-ACP (n-C18:0ACP)  (mitochondria)
   Genes: ACP1 and CEM1 and HTD2 and MCT1 and ETR1 and OAR1

50. Fatty acyl ACP synthase  n C181ACP   mitochondrial
   4 H+ + Malonyl-[acyl-carrier protein] + 3 NADPH + O2 + Palmitoyl-ACP (n-C16:0ACP) -> Acyl carrier protein + CO2 + 3 H2O + 3 NADP+ + Cis-octadec-11-enoyl-[acyl-carrier protein] (n-C18:1)  (mitochondria)
   Genes: ACP1 and CEM1 and HTD2 and MCT1 and ETR1 and OAR1

51. Fatty acyl ACP synthase  n C182ACP   mitochondrial
   5 H+ + Malonyl-[acyl-carrier protein] + 4 NADPH + 2 O2 + Palmitoyl-ACP (n-C16:0ACP) -> Acyl carrier protein + CO2 + 5 H2O + 4 NADP+ + Octadecynoyl ACP n C182ACP  (mitochondria)
   Genes: ACP1 and CEM1 and HTD2 and MCT1 and ETR1 and OAR1

52. Fatty acyl ACP synthase  n C141ACP   mitochondrial
   Dodecanoyl-ACP (n-C12:0ACP) + 4 H+ + Malonyl-[acyl-carrier protein] + 3 NADPH + O2 -> Acyl carrier protein + CO2 + 3 H2O + 3 NADP+ + Cis-tetradec-7-enoyl-[acyl-carrier protein] (n-C14:1)  (mitochondria)
   Genes: ACP1 and CEM1 and HTD2 and MCT1 and ETR1 and OAR1

53. Acetyl-CoA C-acetyltransferase, EC 2.3.1.9
   2 Acetyl-CoA -> Acetoacetyl-CoA + CoA  (cytosol)
   Genes: ERG10

54. Acetyl CoA C acetyltransferase  mitochondrial, EC 2.3.1.9
   2 Acetyl-CoA -> Acetoacetyl-CoA + CoA  (mitochondria)
   Genes: ERG10

55. Fatty acid  CoA ligase  hexadecenoate   peroxisomal
   ATP + CoA + Hexadecenoate (n-C16:1) <-> AMP + Hexadecenoyl-CoA (n-C16:1CoA) + Diphosphate  (peroxisome/glyoxysome)
   Genes: FAA2

56. Fatty acid  CoA ligase  n C240   peroxisomal
   ATP + CoA + Tetracosanoate n C240 <-> AMP + Diphosphate + Tetracosanoyl CoA n C240CoA  (peroxisome/glyoxysome)
   Genes: FAT1

57. Fatty acid  CoA ligase  n C260   peroxisomal
   ATP + CoA + Hexacosanoate n C260 <-> AMP + Hexacosanoyl CoA n C260CoA + Diphosphate  (peroxisome/glyoxysome)
   Genes: FAT1

58. Fatty acid  CoA ligase  octanoate   peroxisomal, EC 6.2.1.3
   ATP + CoA + Octanoate (n-C8:0) <-> AMP + Octanoyl-CoA (n-C8:0CoA) + Diphosphate  (peroxisome/glyoxysome)
   Genes: FAA2

59. Fatty acid  CoA ligase  decanoate   peroxisomal, EC 6.2.1.3
   ATP + CoA + Decanoate (n-C10:0) <-> AMP + Decanoyl-CoA (n-C10:0CoA) + Diphosphate  (peroxisome/glyoxysome)
   Genes: FAA2

60. Fatty acid  CoA ligase  dodecanoate   peroxisomal, EC 6.2.1.3
   ATP + CoA + Dodecanoate (n-C12:0) <-> AMP + Dodecanoyl-CoA (n-C12:0CoA) + Diphosphate  (peroxisome/glyoxysome)
   Genes: FAA2

61. Fatty acid  CoA ligase  tetradecanoate   peroxisomal
   ATP + CoA + Tetradecanoate (n-C14:0) <-> AMP + Diphosphate + Tetradecanoyl-CoA (n-C14:0CoA)  (peroxisome/glyoxysome)
   Genes: FAA2

62. Fatty acid  CoA ligase  tetradecenoate   peroxisomal, EC 6.2.1.3
   ATP + CoA + Tetradecenoate (n-C14:1) <-> AMP + Diphosphate + Tetradecenoyl-CoA (n-C14:1CoA)  (peroxisome/glyoxysome)
   Genes: FAA2

63. Fatty acid  CoA ligase  hexadecanoate   peroxisomal, EC 6.2.1.3
   ATP + CoA + Hexadecanoate (n-C16:0) <-> AMP + Palmitoyl-CoA (n-C16:0CoA) + Diphosphate  (peroxisome/glyoxysome)
   Genes: FAA2

Genes: ACC1, HFA1, FAS1, FAS2, ACP1, CEM1, HTD2, MCT1, ETR1, OAR1, OLE1, ERG10, FAA1, FAA3, FAA4, FAA2, FAT1, ACB1, ELO1, ELO2, ELO3, TSC13

Subsystem: Fatty Acid, Biosynthesis